OptFlux repository model iCyc792: Glycosphingolipid biosynthesis - ganglio series
Organism: an organism that the file does not name
2 reactions and 2 genes.
The model file names no subsystems; reactions are grouped by the subsystem or pathway that their identifiers have in BiGG, VMH, KEGG or MetaCyc, so a group may be only a fragment of its pathway.

- H2O + GM1 -> Galactose + GM2 in the cytosol. D-Galactosyl-N-acetyl-D-galactosaminyl-(N-acetylneuraminyl)-D- (EC 3.2.1.23), encoded by PCC7424_4426.
- H2O + GM2 -> N-Acetyl-D-chondrosamine + GM3 in the cytosol. N-Acetyl-D-galactosaminyl-(N-acetylneuraminyl)-D-galactosyl-D- (EC 3.2.1.52), encoded by PCC7424_1868.